ModelSEED biochemistry: compounds

2-hexanol (cpd35162): formula C6H14O, charge 0, mass 102.176; SMILES CCCCC(C)O; InChIKey QNVRIHYSUZMSGM-UHFFFAOYSA-N; synonyms 1-methyl-1-pentanol; 2-hexyl alcohol; 2-hydroxyhexane; hexan-2-ol; n-C4H9CH(OH)CH3; n-butylmethylcarbinol; n-hexan-2-ol; sec-hexyl alcohol; MetaCyc CPD-18993; ChEBI 88370; reaction: Benzoyl-CoA + 2-hexanol <=> CoA + hexan-2-yl benzoate (rxn55802)
O-hexanoyl-L-carnitine (cpd35164): formula C13H25NO4, charge 0, mass 259.345; SMILES CCCCCC(=O)O[C@H](CC(=O)[O-])C[N+](C)(C)C; InChIKey VVPRQWTYSNDTEA-LLVKDONJSA-N; synonyms (3R)-3-(hexanoyloxy)-4-(trimethylazaniumyl)butanoate; (R)-Caproylcarnitine; (R)-hexanoylcarnitine; L-Hexanoylcarnitine; O-hexanoyl-(R)-carnitine; hexanoyl-L-carnitine; MetaCyc CPD-19739; ChEBI 84834; reaction: Carnitine + Hexanoyl-CoA <=> CoA + O-hexanoyl-L-carnitine (rxn44056)
3-oxo-3-(1H-pyrrol-2-yl)propanoate (cpd35165): formula C7H6NO3, charge -1, mass 152.129; SMILES O=C([O-])CC(=O)c1ccc[nH]1; InChIKey RKRGLNZQDFDZMF-UHFFFAOYSA-M; MetaCyc CPD-17010
9,10-epoxystearoyl-CoA (cpd35167): formula C39H64N7O18P3S, charge -4, mass 1043.952; SMILES CCCCCCCCC1OC1CCCCCCCC(=O)SCCNC(=O)CCNC(=O)[C@H](O)C(C)(C)COP(=O)([O-])OP(=O)([O-])OC[C@H]1O[C@@H](n2cnc3c(N)ncnc32)[C@H](O)[C@@H]1OP(=O)([O-])[O-]; InChIKey SAXYUMUSZQUJMZ-DSQVJIAFSA-J; synonyms 9R,10S-epoxystearoyl-CoA; cis-3-octyloxirane octanoyl-CoA; cis-9,10-epoxystearoyl-CoA; epoxyoleoyl-CoA; MetaCyc CPD-17631
phi,chi-carotene (cpd35170): formula C40H48, charge 0, mass 528.819; SMILES CC(/C=C/C=C(C)/C=C/c1ccc(C)c(C)c1C)=C\C=C\C=C(C)\C=C\C=C(C)\C=C\c1c(C)ccc(C)c1C; InChIKey JYXWNSQXDWWFEW-DPIQMXNXSA-N; synonyms renieratene; MetaCyc CPD-20646
9-hydroxy traumatin (cpd35171): formula C12H19O4, charge -1, mass 227.28; SMILES O=C/C=C/C(O)CCCCCCCC(=O)[O-]; InChIKey ADPDWAFVBDMZSV-SOFGYWHQSA-M; synonyms (10E)-9-hydroxy-12-oxo-dodecenoate; (10E)-9-hydroxy-12-oxo-dodecenoic acid; (10E)-9-hydroxytraumatin; 9-hydroxy-12-oxo-10E-dodecenoate; 9-hydroxy-12-oxo-10E-dodecenoic acid; 9-hydroxytraumatin; MetaCyc CPD-19335; reaction: 12-Oxo-9(Z)-dodecenoic acid + 9-hydroperoxytraumatin => 9-hydroxy traumatin + 9,10-epoxy-12-oxododecanoate (rxn59067)
(15Z)-10-oxophyto-12,15-dienoate (cpd35172): formula C18H27O3, charge -1, mass 291.409; SMILES CC/C=C\CC1C=CC(=O)C1CCCCCCCC(=O)[O-]; InChIKey IYEHRWJNUWAXAD-CLTKARDFSA-M; synonyms 10-oxo-cis-12,15-phytodienoate; MetaCyc CPD-19348
(R)-(3-(acetylhydroxyamino)-2-hydroxypropyl)phosphonate (cpd35173): formula C5H11NO6P, charge -1, mass 212.119; SMILES CC(=O)N(O)C[C@@H](O)CP(=O)([O-])O; InChIKey SMXUDUOWTDBXDT-RXMQYKEDSA-M; synonyms (R)-(3-(acetylhydroxyamino)-2-hydroxypropyl)phosphonic acid; 73240-15-0; AC1L4EYL; Antibiotic FR 33289; CTK2H8282; FR 33289; FR-33289; LS-106404; MetaCyc CPD-15962; reaction: O2 + 2-Oxoglutarate + FR 900098 => CO2 + Succinate + (R)-(3-(acetylhydroxyamino)-2-hydroxypropyl)phosphonate (rxn42372)
(9Z)-eicosenoic acid (cpd35175): formula C20H37O2, charge -1, mass 309.511; SMILES CCCCCCCCCC/C=C\CCCCCCCC(=O)[O-]; InChIKey LQJBNNIYVWPHFW-QXMHVHEDSA-M; synonyms (9Z)-icos-9-enoate; cis-9-eicosenoate; gadoleic acid; MetaCyc CPD-16709
ManNAcA (cpd35176): formula C8H12NO7, charge -1, mass 234.185; SMILES CC(=O)N[C@H]1[C@@H](O)[C@H](O)[C@@H](C(=O)[O-])O[C@@H]1O; InChIKey KSOXQRPSZKLEOR-DSONUZEHSA-M; synonyms N-acetyl-alpha-D-mannosaminouronate; MetaCyc CPD-15664
phenyl-Cobeta-methylcobamide (cpd35179): formula C60H87CoN11O15P, charge 0, mass 1292.316; SMILES CC1=C2[N]3[C@H]([C@H](CC(N)=O)[C@@]2(C)CCC(=O)NC[C@@H](C)OP(=O)([O-])O[C@H]2[C@@H](O)[C@@H](Oc4ccccc4)O[C@@H]2CO)[C@]2(C)[N+]4=C(C(C)=C5[N+]6=C(C=C7[N+](=C1[C@@H](CCC(N)=O)C7(C)C)[Co-2]364[CH3])[C@@H](CCC(N)=O)[C@]5(C)CC(N)=O)[C@@H](CCC(N)=O)[C@]2(C)CC(N)=O; InChIKey VMQKEGLEIGBZED-NSXVPDJBSA-N; MetaCyc CPD-20868
petunidin (cpd35180): formula C16H11O7, charge -1, mass 315.259; SMILES COc1cc(-c2[o+]c3cc(O)cc([O-])c3cc2[O-])cc(O)c1O; InChIKey AFOLOMGWVXKIQL-UHFFFAOYSA-M; MetaCyc CPD-15003
N1,N8-bis(coumaroyl)-spermidine (cpd35181): formula C25H32N3O4, charge 1, mass 438.545; SMILES O=C(/C=C/c1ccc(O)cc1)NCCCC[NH2+]CCCNC(=O)/C=C/c1ccc(O)cc1; InChIKey QYBCBMVQSCJMSA-VOMDNODZSA-O; synonyms 4-{[(2E)-3-(4-hydroxyphenyl)prop-2-enoyl]amino}-N-(3-{[(2E)-3-(4-hydroxyphenyl)prop-2-enoyl]amino}propyl)butan-1-aminium; N(1),N(8)-bis(coumaroyl)-spermidine; MetaCyc CPD-17699; ChEBI 85007; reaction: 2 4-Coumaroyl-CoA + Spermidine <=> 2 CoA + 2 H+ + N1,N8-bis(coumaroyl)-spermidine (rxn42518)
saframycin S (cpd35183): formula C28H31N3O9, charge 0, mass 553.568; SMILES COC1=C(C)C(=O)C2=C(C1=O)[C@@H]1[C@@H]3CC4=C(C(=O)C(OC)=C(C)C4=O)[C@H](CNC(=O)C(C)=O)N3[C@@H](O)[C@H](C2)N1C; InChIKey FKBKETJRCKZDAM-TVWJAPESSA-N; MetaCyc CPD-18041
tobramycin 2''-phosphate (cpd35184): formula C18H41N5O12P, charge 3, mass 550.522; SMILES [NH3+]C[C@H]1O[C@H](O[C@H]2[C@H](O)[C@@H](O[C@H]3O[C@H](CO)[C@@H](O)[C@H]([NH3+])[C@H]3OP(=O)([O-])[O-])[C@H]([NH3+])C[C@@H]2[NH3+])[C@H]([NH3+])C[C@@H]1O; InChIKey CIJQBUDKHBXHON-PBHPGRRBSA-Q; MetaCyc CPD-18048; reaction: GTP + Tobramycin <=> GDP + H+ + tobramycin 2''-phosphate (rxn44287)
9-hydroxynonanoate (cpd35186): formula C9H17O3, charge -1, mass 173.231; SMILES O=C([O-])CCCCCCCCO; InChIKey AFZMICRBFKZNIH-UHFFFAOYSA-M; MetaCyc CPD-21101
labdenediol (cpd35187): formula C20H36O2, charge 0, mass 308.503; SMILES C/C(=C\CO)CC[C@@H]1[C@@]2(C)CCCC(C)(C)C2CC[C@@]1(C)O; InChIKey LEOHDQKUMQKLMP-YHOUDPESSA-N; synonyms (13E)-labdene-8alpha,15-diol; MetaCyc CPD-18878; reaction: H2O + (13E)-8alpha-hydroxylabda-13-en-15-yl diphosphate => PPi + labdenediol (rxn60512)
brassicicene D (cpd35188): formula C21H30O5, charge 0, mass 362.465; SMILES C=C1C(=O)C(C(C)C)=C2CC(O)[C@H](C)[C@@H]3CCC(O)(COC)/C3=C/[C@@]12O; InChIKey WRNBXNJPKBYCIY-HUIDBUHHSA-N; MetaCyc CPD-16833
3,6-dihydro-2H-1,4-thiazine-3,5-dicarboxylic acid (cpd35189): formula C6H5NO4S, charge -2, mass 187.17; SMILES O=C([O-])C1=NC(C(=O)[O-])CSC1; InChIKey XIVVIYYWXOMYOD-UHFFFAOYSA-L; synonyms lanthionine ketimine; MetaCyc CPD-16728
ambiguine E (cpd35192): formula C26H29ClN2O2, charge 0, mass 436.98; SMILES [C-]#[N+][C@]12C3OC3C(C)(C)c3[nH]c4cccc5c4c3[C@]1(O)[C@H](C[C@@H](Cl)[C@]2(C)C=C)C5(C)C; InChIKey LYCKQMCCONKVPQ-JUCHLZPKSA-N; MetaCyc CPD-20777; reaction: O2 + 2-Oxoglutarate + H+ + Cl- + ambiguine I => H2O + CO2 + Succinate + ambiguine E (rxn46830)
3-[(1R,4R)-4-hydroxycyclohex-2-en-1-yl]-2-oxopropanoate (cpd35195): formula C9H11O4, charge -1, mass 183.183; SMILES O=C([O-])C(=O)C[C@@H]1C=C[C@H](O)CC1; InChIKey ABMPOYCAXJZJJB-RQJHMYQMSA-M; MetaCyc CPD-17512
phosphatidylserine (1,2-dimyristoyl) (cpd35196): formula C34H65NO10P, charge -1, mass 678.862; SMILES CCCCCCCCCCCCCC(=O)OC[C@H](COP(=O)([O-])OC[C@H]([NH3+])C(=O)[O-])OC(=O)CCCCCCCCCCCCC; InChIKey WKJDWDLHIOUPPL-JSOSNVBQSA-M; MetaCyc CPD-18401
meropenem (cpd35197): formula C17H25N3O5S, charge 0, mass 383.462; SMILES C[C@@H](O)[C@H]1C(=O)N2C(C(=O)[O-])=C(S[C@@H]3C[NH2+][C@H](C(=O)N(C)C)C3)[C@H](C)[C@H]12; InChIKey DMJNNHOOLUXYBV-PQTSNVLCSA-N; MetaCyc CPD0-2611
5-carboxymethylaminomethyluridine (cpd35199): formula C12H17N3O8, charge 0, mass 331.282; SMILES O=C([O-])C[NH2+]Cc1cn([C@@H]2O[C@H](CO)[C@@H](O)[C@H]2O)c(=O)[nH]c1=O; InChIKey VSCNRXVDHRNJOA-PNHWDRBUSA-N; synonyms cmnm5U; MetaCyc CPD-19984
aldehydo-3,6-dideoxy-L-arabino-hexose (cpd35200): formula C6H12O4, charge 0, mass 148.158; SMILES C[C@H](O)[C@H](O)C[C@@H](O)C=O; InChIKey GNTQICZXQYZQNE-KVQBGUIXSA-N; synonyms aldehydo-ascarylose; MetaCyc CPD-16413; reaction: 3,6-dideoxy-L-arabino-hexose <=> aldehydo-3,6-dideoxy-L-arabino-hexose (rxn41339)
N-(propoxyethyl)-2-chloro-N-(2,6-diethylphenyl)acetamide (cpd35204): formula C16H24ClNO2, charge 0, mass 297.824; SMILES CCCOCCN(C(=O)CCl)c1c(C)cccc1CC; InChIKey GMDBXHNSCSJZLE-UHFFFAOYSA-N; synonyms pretilachlor; MetaCyc CPD-18951
(E)-4-methylnon-3-enoate (cpd35205): formula C10H17O2, charge -1, mass 169.243; SMILES CCCCC/C(C)=C/CC(=O)[O-]; InChIKey QQZVHSKDJXHMBX-VQHVLOKHSA-M; synonyms (3E)-4-methylnon-3-enoate; MetaCyc CPD-21095
sucrose 2-acetyl-3'-isovalerate (cpd35206): formula C19H32O13, charge 0, mass 468.454; SMILES CC(=O)O[C@H]1[C@@H](O[C@]2(CO)O[C@H](CO)[C@@H](O)[C@@H]2OC(=O)CC(C)C)O[C@H](CO)[C@@H](O)[C@@H]1O; InChIKey KAUHOBGBPASDCZ-RVCVYJABSA-N; synonyms 2-acetyl-3'-isovaleroyl-sucrose; sucrose 2-acetyl-3'-isovaleric acid; MetaCyc CPD-19623
Gly-Trp (cpd35207): formula C13H15N3O3, charge 0, mass 261.28; SMILES [NH3+]CC(=O)N[C@@H](Cc1c[nH]c2ccccc12)C(=O)[O-]; InChIKey AJHCSUXXECOXOY-NSHDSACASA-N; synonyms glycyl-L-tryptophan; MetaCyc CPD-20347
Ins-1-P-6-Man-beta(1-2)-Ins-1-P-Cer(d18:0/2-OH-24:0) (cpd35210): formula C60H115NO25P2, charge -2, mass 1312.508; SMILES CCCCCCCCCCCCCCCCCCCCCC[C@H](O)C(=O)N[C@@H](COP(=O)([O-])O[C@@H]1[C@H](O)[C@H](O)[C@@H](O)[C@H](O)[C@H]1O[C@@H]1O[C@H](COP(=O)([O-])O[C@@H]2[C@H](O)[C@H](O)[C@@H](O)[C@H](O)[C@H]2O)[C@@H](O)[C@H](O)[C@@H]1O)[C@H](O)CCCCCCCCCCCCCCC; InChIKey YIOXLZJXYRDBIN-BNZHPDCNSA-L; synonyms M(IP)2C-2' (C24); M(IP)2C-B' (C24); inositol phosphomannosylinositol phosphoceramide B' (18:0/24:0); inositol phosphomannosylinositol phosphoceramide B' (C24); MetaCyc CPD-16365
6-demethyltoxoflavin (cpd35213): formula C6H5N5O2, charge 0, mass 179.138; SMILES Cn1ncnc2c(=O)[nH]c(=O)nc1-2; InChIKey NBHLZDGUWANCEZ-UHFFFAOYSA-N; MetaCyc CPD-21067; reaction: S-Adenosyl-L-methionine + 1,6-didemethyltoxoflavin <=> S-Adenosyl-homocysteine + 6-demethyltoxoflavin (rxn47266)
N-(2-hydroxytetracosanoyl)sphinganine (cpd35214): formula C42H85NO4, charge 0, mass 668.138; SMILES CCCCCCCCCCCCCCCCCCCCCC[C@H](O)C(=O)N[C@@H](CO)[C@H](O)CCCCCCCCCCCCCCC; InChIKey DGORBCXEWSENPF-HMVVSKLPSA-N; synonyms N-(2-hydroxytetracosanyl)-dihydrosphingosine; cer2'_24; ceramide B' (C24); ceramide-2' (C24); ceramide-2' (sphinganine:N-C24:2OH); MetaCyc CPD-16354
a cytosine-cytosine (6-4) photoproduct in DNA (cpd35215): formula C18H23N6O16P3R2, charge -2; SMILES *OP(=O)([O-])OC[C@H]1O[C@@H]2C[C@@H]1OP(=O)([O-])OC[C@H]1O[C@H](C[C@@H]1OP(=O)([O-])O*)n1ccc(nc1=O)C1C([NH3+])C(=N)NC(=O)N12; MetaCyc CPD-20740; reaction: hn + a cytosine-cytosine (6-4) photoproduct in DNA <=> H+ + two adjacent 2'-deoxycytidines in DNA (rxn43113)
olivoretin A (cpd35216): formula C29H43N3O2, charge 0, mass 465.678; SMILES C=C[C@@]1(C)CC[C@](C)(C(C)C)c2cc3c4c(c[nH]c4c21)C[C@@H](COC)NC(=O)[C@H](C(C)C)N3C; InChIKey HQINLFPKZPQGGD-ZVYOULDASA-N; MetaCyc CPD-18340
2-(methylsulfanyl)adenine (cpd35217): formula C6H7N5S, charge 0, mass 181.215; SMILES CSc1nc(N)c2[nH]cnc2n1; InChIKey FXGXEFXCWDTSQK-UHFFFAOYSA-N; synonyms 2-methylthioadenine; MetaCyc CPD-20884
6-(L-threonyl)-2-acetamido-2-deoxy-beta-uronatemannosyl-(beta1->4)-2,3-diacetamido-2,3-dideoxy-alpha-D-uronateglucosyl-(beta1->3)-N-acetyl-alpha-D-glucosamine (cpd35218): formula C30H45N5O20, charge -2, mass 795.707; SMILES CC(=O)N[C@@H]1[C@@H](NC(C)=O)[C@H](O[C@H]2[C@H](O)[C@@H](CO)O[C@H](O)[C@@H]2NC(C)=O)O[C@H](C(=O)[O-])[C@H]1O[C@@H]1O[C@H](C(=O)N[C@H](C(=O)[O-])[C@@H](C)O)[C@@H](O)[C@H](O)[C@H]1NC(C)=O; InChIKey WYPXVILAGFNHCL-GHNRJUNNSA-L; MetaCyc CPD-17867
tunicamycin B1 (cpd35220): formula C38H62N4O16, charge 0, mass 830.925; SMILES CCCCCCCCCCCC/C=C/C(=O)N[C@H]1[C@H](O[C@H]2O[C@H](CO)[C@@H](O)[C@H](O)[C@H]2NC(C)=O)O[C@H](CC(O)[C@H]2O[C@@H](n3ccc(=O)[nH]c3=O)[C@H](O)[C@@H]2O)[C@H](O)[C@@H]1O; InChIKey QYVMTFXNKNWWFX-FKUQJQMGSA-N; MetaCyc CPD-19370
african-2-ene (cpd35221): formula C15H24, charge 0, mass 204.355; SMILES CC1=C2CC(C)(C)C[C@@H]3C[C@]3(C)[C@H]2CC1; InChIKey RVGPFHSJCWZEDT-ZLDLUXBVSA-N; MetaCyc CPD-20164
3-deoxy-D-glycero-alpha-D-galacto-non-2-ulopyranosonate (cpd35223): formula C9H15O9, charge -1, mass 267.212; SMILES O=C([O-])[C@@]1(O)C[C@H](O)[C@@H](O)[C@H]([C@H](O)[C@H](O)CO)O1; InChIKey CLRLHXKNIYJWAW-LSRLBZCKSA-M; synonyms 3-deoxy-D-glycero-alpha-D-galacto-nonulosonate; alpha-Kdn; MetaCyc CPD-21260
theopederin B (cpd35225): formula C28H47NO11, charge 0, mass 573.679; SMILES C=C1C[C@](OC)([C@H](O)C(=O)N[C@H]2OCO[C@H]3[C@H]2O[C@H](C[C@H](O)CCCC(=O)OC)C(C)(C)[C@@H]3OC)O[C@H](C)[C@@H]1C; InChIKey HNGPDWRIFRLACY-HRALQUFGSA-N; MetaCyc CPD-21479